# fabF (3-oxoacyl-[acyl-carrier-protein] synthase 2, P0AAI5), Escherichia coli K-12

Lipid metabolism enzyme curated in SwissLipids (SLP:000001811). Curated reactions: 6.

1. H+ + malonyl-[ACP] + dodecanoyl-[ACP] => holo-[ACP] + 3-oxotetradecanoyl-[ACP] + CO2 (RHEA:41885)
2. H+ + hexanoyl-[ACP] + malonyl-[ACP] => CO2 + 3-oxooctanoyl-[ACP] + holo-[ACP] (RHEA:41837)
3. H+ + malonyl-[ACP] + octanoyl-[ACP] => holo-[ACP] + CO2 + 3-oxodecanoyl-[ACP] (RHEA:41853)
4. decanoyl-[ACP] + malonyl-[ACP] + H+ => 3-oxododecanoyl-[ACP] + CO2 + holo-[ACP] (RHEA:41869)
5. tetradecanoyl-[ACP] + H+ + malonyl-[ACP] => 3-oxohexadecanoyl-[ACP] + holo-[ACP] + CO2 (RHEA:41901)
6. 1 (9Z)-hexadecenoyl-[ACP] + 1 malonyl-[ACP] + 1 H+ => 1 CO2 + 1 3-oxo-(11Z)-octadecenoyl-[ACP] + 1 holo-[ACP] (RHEA:55041)